# CsoR - Listeriaceae

Organism: Listeriaceae
Source: RegPrecise 3
Regulator type: Transcription factor
Regulation mode: repressor
Genomes: Listeria monocytogenes EGD-e (3 genes); Listeria innocua Clip11262 (3 genes); Listeria welshimeri serovar 6b str. SLCC5334 (3 genes); Listeria seeligeri serovar 1/2b str. SLCC3954 (3 genes)
Most common sites: ATACCTATAGGGGGTAT

Regulated gene orthologs, most conserved first:
- csoR (Copper-sensing transcriptional repressor): 4 of 4 genomes (lmo1854, lin1968, lwe1873, lse_1834)
- copA (Copper-translocating P-type ATPase (EC 3.6.3.4)): 4 of 4 genomes (lmo1853, lin1967, lwe1872, lse_1833)
- copZ (Copper chaperone): 4 of 4 genomes (lmo1852, lin1966, lwe1871, lse_1832)

Biological process: Copper resistance
Effector: Copper ion, (Cu+)
Regulator family: CsoR
